microRNA: hsa-miR-625-3p
Species: Homo sapiens
Database: miRTarBase
Content: experimentally tested microRNA to target interactions; genes are those of the organism named

Repressed targets with strong evidence (1):
- MAP2K6 (mitogen-activated protein kinase kinase 6): Luciferase reporter assay, qRT-PCR, Western blot (site CCU UGGAAUCUAUAGUAUAGAAUG, CCUUGGAAUUGAUAUCAUAGAAUG); PMID 27526785

Weak evidence from CLASH, PMID 23622248 (1):
- XBP1 (X-box binding protein 1)

Weak evidence from HITS-CLIP, PMID 19536157 (1):
- ZNF724 (zinc finger protein 724)

Weak evidence from HITS-CLIP, PMID 21572407 (2):
- IGFBP1 (insulin like growth factor binding protein 1)
- ROCK2 (Rho associated coiled-coil containing protein kinase 2)

Weak evidence from HITS-CLIP, PMID 23313552 (2):
IGSF9B, HIF1A

Weak evidence from HITS-CLIP, PMID 23824327 (4):
- MRPL17 (mitochondrial ribosomal protein L17)
- VEZT (vezatin, adherens junctions transmembrane protein)
- PLPP3 (phospholipid phosphatase 3)
- GINS2 (GINS complex subunit 2)

Weak evidence from HITS-CLIP, PMID 27418678 (1):
- CPPED1 (calcineurin like phosphoesterase domain containing 1)

Weak evidence from PAR-CLIP, PMID 20371350 (7):
EXOC8, IGFBP5, KCNC4, LINC02902, SCD, TENT4B, THRAP3

Weak evidence from PAR-CLIP, PMID 21572407 (4):
TRIAP1, CCT6A, PEG10, AKT1

Weak evidence from PAR-CLIP, PMID 22012620 (6):
CD2AP, CSNK2A1, FIGN, INIP, PAK2, USP1

Weak evidence from PAR-CLIP, PMID 22100165 (1):
ZNF514

Weak evidence from PAR-CLIP, PMID 23446348 (1):
- TNIP1 (TNFAIP3 interacting protein 1)

Weak evidence from PAR-CLIP, PMID 23592263 (2):
- ENDOD1 (endonuclease domain containing 1)
- GUCY1A2 (guanylate cyclase 1 soluble subunit alpha 2)

Weak evidence from PAR-CLIP, PMID 24398324 (1):
BAG4

Weak evidence from PAR-CLIP, PMID 26701625 (1):
HSPA8

Weak evidence from PAR-CLIP, PMID 27292025 (4):
POTEM, CD47, FKTN, PURA
